MNXR199254: very-long-chain acyl-CoA:carbon-dioxide ligase (ADP-forming)

Reaction: hydrogencarbonate (MNXM1094693) + a very-long-chain acyl-CoA (MNXM162814) + ATP (MNXM3) = Very-long-chain alpha-carboxyacyl-CoA (MNXM1562556) + ADP (MNXM40333) + phosphate (MNXM9)
Not balanced or not checked.
EC numbers: 6.4.1.-

The same reaction in each source database:
- KEGG R13256 (very-long-chain acyl-CoA:carbon-dioxide ligase (ADP-forming)): ATP + Very-long-chain acyl-CoA + HCO3- <=> ADP + Orthophosphate + Very-long-chain alpha-carboxyacyl-CoA
